Copg1 (MGI:MGI:1858696)
GO-CAM causal activity model. Organism: Mus musculus.

Other statements:
- Copg1 (located in Golgi membrane) [direct assay: PMID 29437892]